Recon3D: Drug metabolism (part 2 of 4)
Organism: Homo sapiens
573 reactions and 55 genes.

reaction | equation | compartment | EC | gene rule | PMID
4HATVLAChc: conversion of 4-hydroxy-atorvastatin-lactone to its acid form in hepatocytes | ATP + 4-hydroxy-atorvastatin-acid / para-hydroxy-atorvastatin acid => AMP + Diphosphate + 4-hydroxy-atorvastatin-lactone / para-hydroxy-atorvastatin lactone | cytosol | - | - | 11038166, 14531725, 11950779
4HATVACIDhc: conversion of 4-hydroxy-atorvastatin-lactone to its acid form in hepatocytes | H2O + 4-hydroxy-atorvastatin-lactone / para-hydroxy-atorvastatin lactone => H+ + 4-hydroxy-atorvastatin-acid / para-hydroxy-atorvastatin acid | cytosol | 3.1.1.2 | PON3 | 11038166, 14531725, 11950779
4HATVACIDitr | 4-hydroxy-atorvastatin-acid / para-hydroxy-atorvastatin acid [endoplasmic reticulum] <=> 4-hydroxy-atorvastatin-acid / para-hydroxy-atorvastatin acid [cytosol] | several | - | - | -
4HATVLACteb: efflux of 4-hydroxy-atorvastatin-lactone into bile | H2O [cytosol] + ATP [cytosol] + 4-hydroxy-atorvastatin-lactone / para-hydroxy-atorvastatin lactone [cytosol] => H+ [cytosol] + ADP [cytosol] + Orthophosphate [cytosol] + 4-hydroxy-atorvastatin-lactone / para-hydroxy-atorvastatin lactone [extracellular space] | several | - | ABCC2 or ABCB1 | 17470524, 16258024
4HATVLACtep: efflux of 4-hydroxy-atorvastatin-lactone into portal blood | 4-hydroxy-atorvastatin-lactone / para-hydroxy-atorvastatin lactone [cytosol] <=> 4-hydroxy-atorvastatin-lactone / para-hydroxy-atorvastatin lactone [extracellular space] | several | - | - | 14531725, 9804052, 12036392, 18720283
4HATVLACthc: uptake of 4-hydroxy-atorvastatin-lactone into hepatocytes | Bicarbonate [cytosol] + 4-hydroxy-atorvastatin-lactone / para-hydroxy-atorvastatin lactone [extracellular space] <=> Bicarbonate [extracellular space] + 4-hydroxy-atorvastatin-lactone / para-hydroxy-atorvastatin lactone [cytosol] | several | - | SLCO1B1 or SLCO2B1 | 21942630
4HATVLACitr | 4-hydroxy-atorvastatin-lactone / para-hydroxy-atorvastatin lactone [endoplasmic reticulum] <=> 4-hydroxy-atorvastatin-lactone / para-hydroxy-atorvastatin lactone [cytosol] | several | - | - | -
6EPVSthc: uptake of 6-epi-pravastatin by hepatocytes | Bicarbonate [cytosol] + 6-epipravastatin [extracellular space] <=> Bicarbonate [extracellular space] + 6-epipravastatin [cytosol] | several | - | SLCO1B1 or SLCO2B1 | 17177112
6EPSteb: efflux of 6-epipravastatin into bile | H2O [cytosol] + ATP [cytosol] + 6-epipravastatin [cytosol] => H+ [cytosol] + ADP [cytosol] + Orthophosphate [cytosol] + 6-epipravastatin [extracellular space] | several | - | ABCC2 or ABCG2 or ABCB11 | 16714062, 17177112
6EPVStep: 6-epi-pravastatin exit into portal blood | 6-epipravastatin [cytosol] <=> 6-epipravastatin [extracellular space] | several | - | - | 11192473
ATVACIDOATPtu: uptake of atorvastatin by enterocytes | Bicarbonate [cytosol] + atorvastatin-acid [extracellular space] <=> Bicarbonate [extracellular space] + atorvastatin-acid [cytosol] | several | - | SLCO2B1 | 21710988
ATVACIDMCTtu: uptake of atorvastatin by enterocytes by MCT1 | H+ [extracellular space] + atorvastatin-acid [extracellular space] <=> H+ [cytosol] + atorvastatin-acid [cytosol] | several | - | SLC16A1 | 10751037, 14695265, 9639576
ATVACIDtdu: passive diffusion of atorvastatin into enterocytes | atorvastatin-acid [extracellular space] <=> atorvastatin-acid [cytosol] | several | - | - | 21710988, 14531725
ATVACIDtu: efflux of atorvastatin acid by P-gp from the enterocytes into lumen | H2O [cytosol] + ATP [cytosol] + atorvastatin-acid [cytosol] => H+ [cytosol] + ADP [cytosol] + Orthophosphate [cytosol] + atorvastatin-acid [extracellular space] | several | 3.6.3.44 | ABCB1 | 10751037, 15616150
ATVLAChc: lactonization of atorvastatin in hepatocytes | ATP + atorvastatin-acid => AMP + Diphosphate + atorvastatin-lactone | cytosol | - | - | 11038166, 14531725, 11950779
ATVACIDhc: conversion of lactone to acid form of atorvastatin in hepatocytes | H2O + atorvastatin-lactone => H+ + atorvastatin-acid | cytosol | 3.1.1.2 | PON3 | 11038166, 14531725, 11950779
ATVACIDitr | atorvastatin-acid [cytosol] <=> atorvastatin-acid [endoplasmic reticulum] | several | - | - | -
2HATVACIDOXDhc: oxidation of atorvastatin acid to 2-hydroxy-atorvastatin-acid in hepatocytes | Oxygen + H+ + NADPH + atorvastatin-acid => H2O + NADP+ + 2-hydroxy-atorvastatin-acid / ortho-hydroxy-atorvastatin acid | endoplasmic reticulum | 1.14.13.-, 1.14.14.1 | CYP3A4 or CYP3A5 or CYP2C8 | 14531725, 9804052, 12036392, 15998357, 16388406, 18720283
2HATVACIDGLUChr: glucuronidation of 2-hydroxy-atorvastatin-acid in hepatocytes | Uridine-5'-Diphosphate-Glucuronate + 2-hydroxy-atorvastatin-acid / ortho-hydroxy-atorvastatin acid => Uridine Diphosphate + 2-hydroxy-atorvastatin-acyl-glucuronide | endoplasmic reticulum | 2.4.1.17 | UGT1A3 or UGT1A4 | 17470524, 16258024
2HATVACIDGLUCitr | 2-hydroxy-atorvastatin-acyl-glucuronide [endoplasmic reticulum] <=> 2-hydroxy-atorvastatin-acyl-glucuronide [cytosol] | several | - | - | -
2HATVACIDGLUCteb: efflux of 2-hydroxy-atorvastatin-acyl-glucuronide into bile | H2O [cytosol] + ATP [cytosol] + 2-hydroxy-atorvastatin-acyl-glucuronide [cytosol] => H+ [cytosol] + ADP [cytosol] + Orthophosphate [cytosol] + 2-hydroxy-atorvastatin-acyl-glucuronide [extracellular space] | several | - | ABCC2 or ABCB1 | 17470524, 16258024
4HATVACIDOXDhc: oxidation of atorvastatin acid to 4-hydroxy-atorvastatin-acid in hepatocytes | Oxygen + H+ + NADPH + atorvastatin-acid => H2O + NADP+ + 4-hydroxy-atorvastatin-acid / para-hydroxy-atorvastatin acid | endoplasmic reticulum | 1.14.13.-, 1.14.14.1 | CYP3A4 or CYP3A5 or CYP2C8 | 14531725, 9804052, 12036392, 15998357, 16388406, 18720283
ATVACYLGLUChc: glucuronidation of atorvastatin to atorvastatin acyl glucuronide (G2) in hepatocytes | Uridine-5'-Diphosphate-Glucuronate + atorvastatin-acid => Uridine Diphosphate + atorvastatin-acyl-glucuronide / G2 | endoplasmic reticulum | 2.4.1.17 | UGT1A3 or UGT1A4 or UGT1A1 or UGT1A8 or UGT2B7 | 17470524
ATVLACh2r: spontaneous conversion of glucuronide (G2) to lactone form of atorvastatin | atorvastatin-acyl-glucuronide / G2 => D-Glucuronate + atorvastatin-lactone | endoplasmic reticulum | - | - | 17470524
2HATVLACOXDhc: oxidation of atorvastatin lactone to 2-hydroxy-atorvastatin-lactone in hepatocytes | Oxygen + H+ + NADPH + atorvastatin-lactone => H2O + NADP+ + 2-hydroxy-atorvastatin-lactone / ortho-hydroxy-atorvastatin lactone | endoplasmic reticulum | 1.14.13.-, 1.14.14.1 | CYP3A4 or CYP3A5 | 14531725, 9804052, 12036392, 15998357, 16388406, 18720283
2HATVLACGLUChr: glucuronidation of 2-hydroxy-atorvastatin-lactone in hepatocytes | Uridine-5'-Diphosphate-Glucuronate + 2-hydroxy-atorvastatin-lactone / ortho-hydroxy-atorvastatin lactone => H+ + Uridine Diphosphate + 2-hydroxy-atorvastatin-lactone-glucuronide | endoplasmic reticulum | 2.4.1.17 | UGT1A3 or UGT1A4 | 17470524, 16258024
2HATVLACGLUCitr | 2-hydroxy-atorvastatin-lactone-glucuronide [endoplasmic reticulum] <=> 2-hydroxy-atorvastatin-lactone-glucuronide [cytosol] | several | - | - | -
2HATVLACGLUCteb: efflux of 2-hydroxy-atorvastatin-lactone-glucuronide into bile | H2O [cytosol] + ATP [cytosol] + 2-hydroxy-atorvastatin-lactone-glucuronide [cytosol] => H+ [cytosol] + ADP [cytosol] + Orthophosphate [cytosol] + 2-hydroxy-atorvastatin-lactone-glucuronide [extracellular space] | several | - | ABCC2 or ABCB1 | 17470524, 16258024
4HATVLACOXDhc: oxidation of atorvastatin lactone to 4-hydroxy-atorvastatin-lactone in hepatocytes | Oxygen + H+ + NADPH + atorvastatin-lactone => H2O + NADP+ + 4-hydroxy-atorvastatin-lactone / para-hydroxy-atorvastatin lactone | endoplasmic reticulum | 1.14.13.-, 1.14.14.1 | CYP3A4 or CYP3A5 | 14531725, 9804052, 12036392, 15998357, 16388406, 18720283
ATVLACGLCURhc: glucuronidation of atorvastatin lactone to atorvastain lactone ether glucuronide (G3) in hepatocytes | Uridine-5'-Diphosphate-Glucuronate + atorvastatin-lactone => H+ + Uridine Diphosphate + atorvastatin-lactone-ether-glucuronide / G3 | endoplasmic reticulum | 2.4.1.17 | UGT1A3 or UGT1A4 or UGT1A1 or UGT1A8 or UGT2B7 | 17470524
ATVLAChr: spontaneous conversion of atorvastain lactone ether glucuronide (G3) to atorvastatin-lactone in hepatocytes | H2O + atorvastatin-lactone-ether-glucuronide / G3 => D-Glucuronate + atorvastatin-lactone | endoplasmic reticulum | - | - | 17470524
ATVLACitr | atorvastatin-lactone [cytosol] <=> atorvastatin-lactone [endoplasmic reticulum] | several | - | - | -
ATVETHGLUChc: glucuronidation of atorvastatin to atorvastatin ether glucuronide (G1) in hepatocytes | 2 Uridine-5'-Diphosphate-Glucuronate + atorvastatin-acid => 2 H+ + 2 Uridine Diphosphate + atorvastatin-ether-glucuronide -G1 | endoplasmic reticulum | 2.4.1.17 | UGT1A3 or UGT1A4 or UGT1A9 | 17470524
ATVACIDhr: spontaneous conversion of atorvastatin ether glucuronide (G1) to atorvastatin-acid | 2 H2O + atorvastatin-ether-glucuronide -G1 => 2 D-Glucuronate + atorvastatin-acid | endoplasmic reticulum | - | - | 17470524
ATVLACThc: uptake of atorvastatin-lactone into hepatocytes | Bicarbonate [cytosol] + atorvastatin-lactone [extracellular space] <=> Bicarbonate [extracellular space] + atorvastatin-lactone [cytosol] | several | - | SLCO1B1 or SLCO2B1 | 21942630
ATVLACtdhc: passive diffusion of atorvastatin lactone into hepatocytes | atorvastatin-lactone [extracellular space] <=> atorvastatin-lactone [cytosol] | several | - | - | 21710988, 14531725
ATVLACtu: efflux of atorvastatin lactone by P-gp from the enterocytes into lumen | H2O [cytosol] + ATP [cytosol] + atorvastatin-lactone [cytosol] => H+ [cytosol] + ADP [cytosol] + Orthophosphate [cytosol] + atorvastatin-lactone [extracellular space] | several | 3.6.3.44 | ABCB1 | 15616150
CRVSthc: cerivastatin uptake by hepatocytes | Bicarbonate [cytosol] + cerivastatin [extracellular space] <=> Bicarbonate [extracellular space] + cerivastatin [cytosol] | several | - | SLCO1B1 | 20516252
CRVSATPtu: efflux of cerivastatin by P-gp or BCRP from the enterocytes into lumen | H2O [cytosol] + ATP [cytosol] + cerivastatin [cytosol] => H+ [cytosol] + ADP [cytosol] + Orthophosphate [cytosol] + cerivastatin [extracellular space] | several | 3.6.3.44 | ABCB1 or ABCG2 | 20103563
CRVSATPthc: cerivastatin uptake by hepatocytes by active transport | H2O [cytosol] + ATP [cytosol] + cerivastatin [extracellular space] => H+ [cytosol] + ADP [cytosol] + Orthophosphate [cytosol] + cerivastatin [cytosol] | several | - | - | 10976657
CRVStu: cerivastatin uptake by enterocytes | cerivastatin [extracellular space] <=> cerivastatin [cytosol] | several | - | - | 10976657
CRVSitr | cerivastatin [cytosol] <=> cerivastatin [endoplasmic reticulum] | several | - | - | -
CRVSM1hc: demethylation of cerivastatin to M1 in hepatocytes | S-Adenosyl-L-Homocysteine + Oxygen + 2 H+ + NADPH + cerivastatin => S-Adenosyl-L-Methionine + NADP+ + Hydrogen Peroxide + cerivastatin-M1 | endoplasmic reticulum | 1.14.14.1, 1.14.13.- | CYP2C8 or CYP3A4 | 12433802, 9172950, 10976657, 20739906, 9804052, 11129127
CRVSM22hc: spontaneous conversion of glucuronide to cerivastatin-M22 in hepatocytes | S-Adenosyl-L-Methionine + cerivastatin-M1-glucuronide => S-Adenosyl-L-Homocysteine + H+ + D-Glucuronate + cerivastatin-M22 | endoplasmic reticulum | - | - | 9172950, 11950779, 15801541
1331TAALThr: demethylation of 13-O-desmethyl-tacrolimus to 13,31-O-Didesmethyl-tacrolimus in hepatocytes | S-Adenosyl-L-Homocysteine + H+ + 13-O-desmethyl tacrolimus, 13-DMT or M-I => S-Adenosyl-L-Methionine + 13,31-O-Didesmethyl-tacrolimus | endoplasmic reticulum | - | - | 12190331, 7536652, 17965516
13HTACRitr | 13,31-O-Didesmethyl-tacrolimus [endoplasmic reticulum] <=> 13,31-O-Didesmethyl-tacrolimus [cytosol] | several | - | - | -
1331TACRteb: efflux of 13,31-O-Didesmethyl-tacrolimus into bile | H2O [cytosol] + ATP [cytosol] + 13,31-O-Didesmethyl-tacrolimus [cytosol] => H+ [cytosol] + ADP [cytosol] + Orthophosphate [cytosol] + 13,31-O-Didesmethyl-tacrolimus [extracellular space] | several | - | - | 10348790, 17965516, 12190331, 7534100
1331TACRtev: exit of 13,31-O-Didesmethyl-tacrolimus into hepatic vein | 13,31-O-Didesmethyl-tacrolimus [cytosol] => 13,31-O-Didesmethyl-tacrolimus [extracellular space] | several | - | - | 10348790, 17965516, 12190331, 7534100
CRVSM31hc: spontaneous conversion of glucuronide to cerivastatin-M31 in hepatocytes | S-Adenosyl-L-Methionine + cerivastatin-M23-glucuronide => S-Adenosyl-L-Homocysteine + H+ + D-Glucuronate + cerivastatin-M31 | endoplasmic reticulum | - | - | 9172950, 11950779, 15801541
1331TACRhr: demethylation of 31-O-desmethyl-tacrolimus to 13,31-O-Didesmethyl-tacrolimus in hepatocytes | S-Adenosyl-L-Homocysteine + H+ + 31-DMT or M-II, 31-O-desmethyl tacrolimus => S-Adenosyl-L-Methionine + 13,31-O-Didesmethyl-tacrolimus | endoplasmic reticulum | - | - | 12190331, 7536652, 17965516
TMACMPhr | Oxygen + S-Adenosyl-L-Methionine + H+ + NADPH + NAPQI + 3'-Phosphoadenylyl Sulfate => S-Adenosyl-L-Homocysteine + H2O + NADP+ + thiomethyl-conjugate-acetaminophen + Adenosine 3,5-Bismonophosphate | endoplasmic reticulum | - | - | -
13DMThr: demthylation of tacrolimus to 13-O-desmethyl tacrolimus in hepatocytes | S-Adenosyl-L-Homocysteine + H+ + Tacrolimus => S-Adenosyl-L-Methionine + 13-O-desmethyl tacrolimus, 13-DMT or M-I | endoplasmic reticulum | - | - | 16501005, 12190331, 7536652, 1382896
1513DTACRhr: demthylation of 13-O-desmethyl tacrolimus to 13,15-O-didesmethyl tacrolimus in hepatocytes | S-Adenosyl-L-Homocysteine + H+ + 13-O-desmethyl tacrolimus, 13-DMT or M-I => S-Adenosyl-L-Methionine + 13,15-O-didesmethyl tacrolimus | endoplasmic reticulum | - | - | 16501005, 12190331, 7536652, 1382896
1513TACRitr | 13,15-O-didesmethyl tacrolimus [endoplasmic reticulum] <=> 13,15-O-didesmethyl tacrolimus [cytosol] | several | - | - | -
1513TACRtu: efflux of 13,15-O-didesmethyl tacrolimus into intestinal lumen by ABC transporter | H2O [cytosol] + ATP [cytosol] + 13,15-O-didesmethyl tacrolimus [cytosol] => H+ [cytosol] + ADP [cytosol] + Orthophosphate [cytosol] + 13,15-O-didesmethyl tacrolimus [extracellular space] | several | - | - | 12190331
1513TACRtep: exit of 13,15-O-didesmethyl tacrolimus into portal blood | 13,15-O-didesmethyl tacrolimus [cytosol] <=> 13,15-O-didesmethyl tacrolimus [extracellular space] | several | - | - | 12676880, 8732283
13DMTitr | 13-O-desmethyl tacrolimus, 13-DMT or M-I [endoplasmic reticulum] <=> 13-O-desmethyl tacrolimus, 13-DMT or M-I [cytosol] | several | - | - | -
13DMTtu: efflux of 13-O-desmethyl tacrolimus into intestinal lumen by ABC transporter | H2O [cytosol] + ATP [cytosol] + 13-O-desmethyl tacrolimus, 13-DMT or M-I [cytosol] => H+ [cytosol] + ADP [cytosol] + Orthophosphate [cytosol] + 13-O-desmethyl tacrolimus, 13-DMT or M-I [extracellular space] | several | - | - | 12190331
13DMTtep: exit of 13-O-desmethyl tacrolimus into portal blood | 13-O-desmethyl tacrolimus, 13-DMT or M-I [cytosol] <=> 13-O-desmethyl tacrolimus, 13-DMT or M-I [extracellular space] | several | - | - | 12676880, 8732283
1513DTALThr: demthylation of 15-O-desmethyl tacrolimus to 13,15-O-didesmethyl tacrolimus in hepatocytes | S-Adenosyl-L-Homocysteine + H+ + 15-DMT or M-III, 15-O-desmethyl tacrolimus => S-Adenosyl-L-Methionine + 13,15-O-didesmethyl tacrolimus | endoplasmic reticulum | - | - | 12190331, 7536652, 17965516
1531TACRhr: demethylation of 15-O-desmethyl tacrolimus to 15, 31-O-Didesmethyl-tacrolimus in hepatocytes | S-Adenosyl-L-Homocysteine + H+ + 15-DMT or M-III, 15-O-desmethyl tacrolimus => S-Adenosyl-L-Methionine + 15, 31-O-Didesmethyl-tacrolimus | endoplasmic reticulum | - | - | 12190331, 7536652, 17965516
1531TACRitr | 15, 31-O-Didesmethyl-tacrolimus [endoplasmic reticulum] <=> 15, 31-O-Didesmethyl-tacrolimus [cytosol] | several | - | - | -
1531TACRteb: efflux of 15, 31-O-Didesmethyl-tacrolimus into bile | H2O [cytosol] + ATP [cytosol] + 15, 31-O-Didesmethyl-tacrolimus [cytosol] => H+ [cytosol] + ADP [cytosol] + Orthophosphate [cytosol] + 15, 31-O-Didesmethyl-tacrolimus [extracellular space] | several | - | - | 10348790, 17965516, 12190331, 7534100
1531TACRtev: exit of 15, 31-O-Didesmethyl-tacrolimus into hepatic vein | 15, 31-O-Didesmethyl-tacrolimus [cytosol] => 15, 31-O-Didesmethyl-tacrolimus [extracellular space] | several | - | - | 10348790, 17965516, 12190331, 7534100
1531TALThr: demethylation of 31-O-desmethyl tacrolimus to 15, 31-O-Didesmethyl-tacrolimus in hepatocytes | S-Adenosyl-L-Homocysteine + H+ + 31-DMT or M-II, 31-O-desmethyl tacrolimus => S-Adenosyl-L-Methionine + 15, 31-O-Didesmethyl-tacrolimus | endoplasmic reticulum | - | - | 12190331, 7536652, 17965516
15DMThr: demethylation of tacrolimus to 15-O-desmethyl tacrolimus in hepatocytes | S-Adenosyl-L-Homocysteine + H+ + Tacrolimus => S-Adenosyl-L-Methionine + 15-DMT or M-III, 15-O-desmethyl tacrolimus | endoplasmic reticulum | - | - | 16501005, 12190331, 7536652, 1382896
15DMTitr | 15-DMT or M-III, 15-O-desmethyl tacrolimus [endoplasmic reticulum] <=> 15-DMT or M-III, 15-O-desmethyl tacrolimus [cytosol] | several | - | - | -
15DMTtu: efflux of 15-O-desmethyl tacrolimus into intestinal lumen by ABC transporter | H2O [cytosol] + ATP [cytosol] + 15-DMT or M-III, 15-O-desmethyl tacrolimus [cytosol] => H+ [cytosol] + ADP [cytosol] + Orthophosphate [cytosol] + 15-DMT or M-III, 15-O-desmethyl tacrolimus [extracellular space] | several | - | - | 12190331
15DMTtep: exit of 15-O-desmethyl tacrolimus into portal blood | 15-DMT or M-III, 15-O-desmethyl tacrolimus [cytosol] <=> 15-DMT or M-III, 15-O-desmethyl tacrolimus [extracellular space] | several | - | - | 12676880, 8732283
31DMThr: demethylation of tacrolimus to 31-O-desmethyl tacrolimus in hepatocytes | S-Adenosyl-L-Homocysteine + H+ + Tacrolimus => S-Adenosyl-L-Methionine + 31-DMT or M-II, 31-O-desmethyl tacrolimus | endoplasmic reticulum | - | - | 16501005, 12190331, 7536652, 1382896
31DMTitr | 31-DMT or M-II, 31-O-desmethyl tacrolimus [endoplasmic reticulum] <=> 31-DMT or M-II, 31-O-desmethyl tacrolimus [cytosol] | several | - | - | -
31DMTtu: efflux of 31-O-desmethyl tacrolimus into intestinal lumen by ABC transporter | H2O [cytosol] + ATP [cytosol] + 31-DMT or M-II, 31-O-desmethyl tacrolimus [cytosol] => H+ [cytosol] + ADP [cytosol] + Orthophosphate [cytosol] + 31-DMT or M-II, 31-O-desmethyl tacrolimus [extracellular space] | several | - | - | 12190331
31DMTtep: exit of 31-O-desmethyl tacrolimus into portal blood | 31-DMT or M-II, 31-O-desmethyl tacrolimus [cytosol] <=> 31-DMT or M-II, 31-O-desmethyl tacrolimus [extracellular space] | several | - | - | 12676880, 8732283
CRVS23M24hc: demethylation of cerivastatin-M23 to M24 in hepatocytes | S-Adenosyl-L-Homocysteine + Oxygen + 2 H+ + NADPH + cerivastatin-M23 => S-Adenosyl-L-Methionine + NADP+ + Hydrogen Peroxide + cerivastatin-M24 | endoplasmic reticulum | 1.14.14.1, 1.14.13.- | CYP2C8 or CYP3A4 | 10976657, 12433802, 9172950, 20739906, 9804052, 11129127
CRVSM24itr | cerivastatin-M24 [endoplasmic reticulum] <=> cerivastatin-M24 [cytosol] | several | - | - | -
CRVSM24teb: efflux of cerivastatin-M24 into bile | H2O [cytosol] + ATP [cytosol] + cerivastatin-M24 [cytosol] => H+ [cytosol] + ADP [cytosol] + Orthophosphate [cytosol] + cerivastatin-M24 [extracellular space] | several | - | ABCG2 | -
CRVSM24tev: exit of cerivastatin-M24 into hepatic vein | cerivastatin-M24 [cytosol] <=> cerivastatin-M24 [extracellular space] | several | - | - | 10976657
DESFVShc: oxidation of fluvastatin to N-desisopropyl-fluvastatin in hepatocytes | 3 S-Adenosyl-L-Homocysteine + Oxygen + 4 H+ + NADPH + fluvastatin => 3 S-Adenosyl-L-Methionine + NADP+ + Hydrogen Peroxide + N-desisopropyl-fluvastatin | endoplasmic reticulum | 1.14.13.- | CYP2C9 | 10064574, 11368292, 8104114, 9804052
DESFVSitr | N-desisopropyl-fluvastatin [cytosol] <=> N-desisopropyl-fluvastatin [endoplasmic reticulum] | several | - | - | -
DSPVShc: oxidation of pravastatin to desacyl pravastatin in hepatocytes | 5 S-Adenosyl-L-Homocysteine + 6 H+ + NADPH + pravastatin => 2 H2O + 5 S-Adenosyl-L-Methionine + NADP+ + desacyl dehydro-pravastatin | endoplasmic reticulum | 1.14.13.- | CYP3A4 | 9929499, 1680649, 9804052, 11192474
DSPVSitr | desacyl dehydro-pravastatin [endoplasmic reticulum] <=> desacyl dehydro-pravastatin [cytosol] | several | - | - | -
DSPVSteb: efflux of desacyl dehydro-pravastatin into bile | H2O [cytosol] + ATP [cytosol] + desacyl dehydro-pravastatin [cytosol] => H+ [cytosol] + ADP [cytosol] + Orthophosphate [cytosol] + desacyl dehydro-pravastatin [extracellular space] | several | - | ABCC2 or ABCG2 or ABCB11 | 16714062, 17177112
DSPVStev: exit of desacyl dehydro-pravastatin into hepatic vein | desacyl dehydro-pravastatin [cytosol] <=> desacyl dehydro-pravastatin [extracellular space] | several | - | - | 1680649, 11192473, 9804052, 16714062, 18563955
EPOXTAChr: formation of epoxy derivative of tacrolimus in hepatocytes | 3 S-Adenosyl-L-Homocysteine + Oxygen + 3 H+ + Tacrolimus => 3 S-Adenosyl-L-Methionine + 31-O-Desmethyl,19-Hydroxy,37, 39-Epoxy-tacrolimus | endoplasmic reticulum | - | - | 12190331, 7536652, 17965516, 16501005
EPOXTACitr | 31-O-Desmethyl,19-Hydroxy,37, 39-Epoxy-tacrolimus [cytosol] <=> 31-O-Desmethyl,19-Hydroxy,37, 39-Epoxy-tacrolimus [endoplasmic reticulum] | several | - | - | -
GLC3MEACPhr: glucuronidation of 3-methoxy-acetaminophen in hepatocytes | S-Adenosyl-L-Homocysteine + Uridine-5'-Diphosphate-Glucuronate + 3-methoxy-acetaminophen => S-Adenosyl-L-Methionine + Uridine Diphosphate + glucuronide-conjugate of 3-methoxy-acetaminophen | endoplasmic reticulum | 2.4.1.17 | UGT1A9 or UGT1A6 or UGT1A1 | 1026559, 11215692
GLC3MEACPitr | glucuronide-conjugate of 3-methoxy-acetaminophen [cytosol] <=> glucuronide-conjugate of 3-methoxy-acetaminophen [endoplasmic reticulum] | several | - | - | -
NDERSVhc: demethylation of rosuvastatin in hepatocytes | 2 S-Adenosyl-L-Homocysteine + Oxygen + H+ + NADPH + rosuvastatin => 2 S-Adenosyl-L-Methionine + NADP+ + Hydrogen Peroxide + N-desmethyl-rosuvastatin | endoplasmic reticulum | 1.14.13.- | CYP2C9 or CYP2C19 | 14693307, 11256847, 22108655
NDERSVitr | N-desmethyl-rosuvastatin [cytosol] <=> N-desmethyl-rosuvastatin [endoplasmic reticulum] | several | - | - | -
NFDDMEThr: demethylation of nitropyridine metabolite of nifedipine in hepatocytes | S-Adenosyl-L-Homocysteine + Nitropyridine metabolite of nifedipine => S-Adenosyl-L-Methionine + acid metabolite of nifedipine | endoplasmic reticulum | - | - | 3203042, 12814972, 3609112
NFDACOXDhc: oxidation of acid metabolite of nifedipine in hepatocytes | Oxygen + H+ + NADPH + acid metabolite of nifedipine => H2O + NADP+ + hydroxy metabolite of nifedipine | endoplasmic reticulum | 1.14.13.-, 1.14.14.1 | CYP3A4 or CYP3A5 | 3203042, 12814972, 3609112
NFDOHitr | hydroxy metabolite of nifedipine [endoplasmic reticulum] <=> hydroxy metabolite of nifedipine [cytosol] | several | - | - | -
NFDLAChc: lactonization of hydroxy metabolite of nifedipine in hepatocytes | H+ + hydroxy metabolite of nifedipine <=> H2O + lactone form of nifedipine | cytosol | - | - | 3203042, 12814972, 3609112
NFDLACtep: exit of lactone form of nifedipine into portal vein | lactone form of nifedipine [cytosol] <=> lactone form of nifedipine [extracellular space] | several | - | - | 3203042
NFDOHtep: exit of hydroxy metabolite of nifedipine into portal vein | hydroxy metabolite of nifedipine [cytosol] <=> hydroxy metabolite of nifedipine [extracellular space] | several | - | - | 3203042
NFDACitr | acid metabolite of nifedipine [endoplasmic reticulum] <=> acid metabolite of nifedipine [cytosol] | several | - | - | -
NFDACtep: exit of acid metabolite of nifedipine into portal vein | acid metabolite of nifedipine [cytosol] <=> acid metabolite of nifedipine [extracellular space] | several | - | - | 3203042
PAPitr | Adenosine 3,5-Bismonophosphate [endoplasmic reticulum] <=> Adenosine 3,5-Bismonophosphate [cytosol] | several | - | - | -
GTACMPhr: glucuronidation of thiomethyl-acetaminophen conjugate in hepatocytes | Uridine-5'-Diphosphate-Glucuronate + thiomethyl-conjugate-acetaminophen => H+ + Uridine Diphosphate + glucuronide-thiomethyl-acetaminophen conjugate | endoplasmic reticulum | - | - | 1026559
GTACMPitr | glucuronide-thiomethyl-acetaminophen conjugate [cytosol] <=> glucuronide-thiomethyl-acetaminophen conjugate [endoplasmic reticulum] | several | - | - | -
THSACMPhr: formation of thiomethyl-sulphoxide-conjugate of acetaminophen in hepatocytes | Oxygen + H+ + NADPH + thiomethyl-conjugate-acetaminophen => H2O + NADP+ + thiomethyl-sulphoxide-conjugate-acetaminophen | endoplasmic reticulum | - | - | 11215692
TSACMGLUChr: glucuronidation of thiomethyl-sulphoxide-conjugate of acetaminophen in hepatocytes | Uridine-5'-Diphosphate-Glucuronate + thiomethyl-sulphoxide-conjugate-acetaminophen => H+ + Uridine Diphosphate + thiomethyl-sulphoxide-acetaminophen-glucuronide | endoplasmic reticulum | - | - | 1026559
TSACMGLUCitr | thiomethyl-sulphoxide-acetaminophen-glucuronide [cytosol] <=> thiomethyl-sulphoxide-acetaminophen-glucuronide [endoplasmic reticulum] | several | - | - | -
THSACMPitr | thiomethyl-sulphoxide-conjugate-acetaminophen [endoplasmic reticulum] <=> thiomethyl-sulphoxide-conjugate-acetaminophen [cytosol] | several | - | - | -
TSACMSULhc: sulphation of thiomethyl-sulphoxide-conjugate of acetaminophen in hepatocytes | 3'-Phosphoadenylyl Sulfate + thiomethyl-sulphoxide-conjugate-acetaminophen => H+ + Adenosine 3,5-Bismonophosphate + thiomethyl-sulphoxide-acetaminophen-sulphate | cytosol | - | - | 1026559
TSACMSULtev: efflux of thiomethyl-sulphoxide-acetaminophen-sulphate into hepatic vein | H2O [cytosol] + ATP [cytosol] + thiomethyl-sulphoxide-acetaminophen-sulphate [cytosol] => H+ [cytosol] + ADP [cytosol] + Orthophosphate [cytosol] + thiomethyl-sulphoxide-acetaminophen-sulphate [extracellular space] | several | - | - | 1026559, 11215692
TMACMPitr | thiomethyl-conjugate-acetaminophen [endoplasmic reticulum] <=> thiomethyl-conjugate-acetaminophen [cytosol] | several | - | - | -
STACMPhc: sulphation of thiomethyl-acetaminophen conjugate in hepatocytes | 3'-Phosphoadenylyl Sulfate + thiomethyl-conjugate-acetaminophen => H+ + Adenosine 3,5-Bismonophosphate + sulphate-conjugate of thiomethyl-acetaminophen | cytosol | - | - | 1026559
STACMPtev: efflux of sulphate-thiomethyl-acetaminophen conjugate into hepatic vein | H2O [cytosol] + ATP [cytosol] + sulphate-conjugate of thiomethyl-acetaminophen [cytosol] => H+ [cytosol] + ADP [cytosol] + Orthophosphate [cytosol] + sulphate-conjugate of thiomethyl-acetaminophen [extracellular space] | several | - | - | 1026559, 11215692
CRVSM31itr | cerivastatin-M31 [cytosol] <=> cerivastatin-M31 [endoplasmic reticulum] | several | - | - | -
CRVSM22itr | cerivastatin-M22 [endoplasmic reticulum] <=> cerivastatin-M22 [cytosol] | several | - | - | -
CRVSM1SPhc: de-lactonization of cerivastatin-M22 to cerivastatin-M1 in hepatocytes | H2O + H+ + S-Adenosyl-L-Homocysteine + cerivastatin-M22 => S-Adenosyl-L-Methionine + cerivastatin-M1 | cytosol | - | - | 9172950, 11950779, 15801541
3MEACMPhc: formation of 3-methoxy-acetaminophen in hepatocytes | S-Adenosyl-L-Methionine + 3-hydroxy-acetaminophen => H+ + S-Adenosyl-L-Homocysteine + 3-methoxy-acetaminophen | cytosol | - | - | 6705983, 3936286, 12418493, 12211390
S3MEACMPhc: sulphation of 3-methoxy-acetaminophen in hepatocytes | 3'-Phosphoadenylyl Sulfate + S-Adenosyl-L-Homocysteine + 3-methoxy-acetaminophen => Adenosine 3,5-Bismonophosphate + S-Adenosyl-L-Methionine + sulphate-conjugate-3-methoxy-acetaminophen | cytosol | - | - | 1026559, 11215692
PROFVShc: thioesterase/ hydrolase for release of des-isoproylpropionic-acid-fluvastatin in hepatocytes | H2O + 2 S-Adenosyl-L-Methionine + des-isoproylpropionic-acid-fluvastatin-CoA => 2 H+ + 2 S-Adenosyl-L-Homocysteine + CoA + des-isoproylpropionic-acid-fluvastatin | cytosol | - | - | 9804052, 8104114
AM1A4NCShc: demethylation of AM1A to AM1A4N in hepatocytes | H+ + S-Adenosyl-L-Homocysteine + AM1A (cyclosporine) => S-Adenosyl-L-Methionine + AM1A4N (cyclosporine) | cytosol | - | - | 8361996, 2568911, 10503812
AM1A4NCSteb: efflux of AM1A4N-cyclosporine into bile | H2O [cytosol] + ATP [cytosol] + AM1A4N (cyclosporine) [cytosol] => H+ [cytosol] + ADP [cytosol] + Orthophosphate [cytosol] + AM1A4N (cyclosporine) [extracellular space] | several | - | - | 1788988, 8361996, 8595701, 3276417, 9626758
AM1C4N9CShc: demethylation of AM1c9 to AM1c4N9 in hepatocytes (alternative mechanism) | H+ + S-Adenosyl-L-Homocysteine + AM1c9 (cyclosporine) => S-Adenosyl-L-Methionine + AM1c4N9 (cyclosporine) | cytosol | - | - | 8595701, 8361996
AM1C4N9CSteb: efflux of AM1c4N9-cyclosporine into bile | H2O [cytosol] + ATP [cytosol] + AM1c4N9 (cyclosporine) [cytosol] => H+ [cytosol] + ADP [cytosol] + Orthophosphate [cytosol] + AM1c4N9 (cyclosporine) [extracellular space] | several | - | - | 1788988, 8361996, 8595701, 3276417, 9626758
AM4N9CShc: demethylation of AM9 to AM4N9 in hepatocytes | H+ + S-Adenosyl-L-Homocysteine + AM9 (cyclosporine) => S-Adenosyl-L-Methionine + AM4N9 (cyclosporine) | cytosol | - | - | 8361996, 2568911, 10503812
AM4N9CStev: efflux of AM4N9-cyclosporine into hepatic vein | AM4N9 (cyclosporine) [cytosol] <=> AM4N9 (cyclosporine) [extracellular space] | several | - | - | 8361996, 8595701, 3276417, 1788988, 9626758
AM4NC9CSteb: efflux of AM4N9-cyclosporine into bile | H2O [cytosol] + ATP [cytosol] + AM4N9 (cyclosporine) [cytosol] => H+ [cytosol] + ADP [cytosol] + Orthophosphate [cytosol] + AM4N9 (cyclosporine) [extracellular space] | several | - | - | 8361996, 8595701, 3276417, 1788988, 9626758
AM4N9CSitr | AM4N9 (cyclosporine) [endoplasmic reticulum] <=> AM4N9 (cyclosporine) [cytosol] | several | - | - | -
AM4NCShr: demethylation of cyclosporine to AM4N in hepatocytes | H+ + S-Adenosyl-L-Homocysteine + cyclosporine => S-Adenosyl-L-Methionine + AM4N (cyclosporine) | cytosol | - | - | 8361996, 2568911, 10503812
AM4NCSteb: efflux of AM4N-cyclosporine into bile | H2O [cytosol] + ATP [cytosol] + AM4N (cyclosporine) [cytosol] => H+ [cytosol] + ADP [cytosol] + Orthophosphate [cytosol] + AM4N (cyclosporine) [extracellular space] | several | - | - | 8361996, 8595701, 3276417, 1788988, 9626758
AM4NCStep: efflux of AM4N (cyclosporine) into portal blood | AM4N (cyclosporine) [cytosol] <=> AM4N (cyclosporine) [extracellular space] | several | - | - | 8849485, 1389941, 8361996, 8595701
AM4NCSitr | AM4N (cyclosporine) [cytosol] <=> AM4N (cyclosporine) [endoplasmic reticulum] | several | - | - | -
AM4N9CShr: oxidation of AM4N to AM4N9 in hepatocytes | Oxygen + H+ + NADPH + AM4N (cyclosporine) => H2O + NADP+ + AM4N9 (cyclosporine) | endoplasmic reticulum | - | - | 8361996, 2568911, 10503812
DELACCRVSM23hc: de-lactonization of cerivastatin-M31 to cerivastatin-M23 in hepatocytes | H2O + H+ + S-Adenosyl-L-Homocysteine + cerivastatin-M31 => S-Adenosyl-L-Methionine + cerivastatin-M23 | cytosol | - | - | 9172950, 11950779, 15801541
CRVSM23teb: efflux of cerivastatin-M23 into bile | H2O [cytosol] + ATP [cytosol] + cerivastatin-M23 [cytosol] => H+ [cytosol] + ADP [cytosol] + Orthophosphate [cytosol] + cerivastatin-M23 [extracellular space] | several | - | ABCG2 | -